Reaction catalysed:
- (2S,3S)-2-methylcitrate = 2-methyl-cis-aconitate + H2O
Rhea reactions: (2S,3S)-2-methylcitrate = 2-methyl-cis-aconitate + H2O (RHEA:17725)
Pathways recorded on its proteins:
- Organic acid metabolism; propanoate degradation (11)
- Carbohydrate metabolism; tricarboxylic acid cycle; isocitrate from oxaloacetate (8)

Swiss-Prot proteins (12 in 11 organisms):
- Corynebacterium glutamicum (strain ATCC 13032 / DSM 20300 / JCM 1318 / BCRC 11384 / CCUG 27702 / LMG 3730 / NBRC 12168 / NCIMB 10025 / NRRL B-2784 / 534): prpD1 (Q8NSH9), prpD2 (Q8NSL3)
- Cupriavidus necator (Alcaligenes eutrophus) (Ralstonia eutropha): prpD (Q937N6)
- Dictyostelium discoideum (Social amoeba): prpD (Q54IJ0)
- Escherichia coli (strain K12): prpD (P77243)
- Escherichia coli O157:H7: prpD (Q8X693)
- Mycobacterium tuberculosis (strain ATCC 25618 / H37Rv): prpD (O06582)
- Mycobacterium tuberculosis (strain ATCC 35801 / TMC 107 / Erdman): ERDMAN_1266 (H8F0D6)
- Saccharomyces cerevisiae (strain ATCC 204508 / S288c) (Baker's yeast): PDH1 (Q12428)
- Salmonella typhi: prpD (Q8Z903)
- Salmonella typhimurium (strain LT2 / SGSC1412 / ATCC 700720): prpD (P74840)
- Yarrowia lipolytica (strain CLIB 122 / E 150) (Yeast) (Candida lipolytica): PDH1 (Q6C354)

This is EC 4.2.1.79, 2-methylcitrate dehydratase.
Other names: 2-hydroxybutane-1,2,3-tricarboxylate hydro-lyase; 2-methylcitrate hydro-lyase
Class: Lyases (EC 4.-.-.-) > Carbon-oxygen lyases (EC 4.2.-.-) > Hydro-lyases (EC 4.2.1.-)
Comments:
- Specific for (2S,3S)-methylcitrate, showing no activity with (2R,3S)-methylcitrate.
- Can also use cis-aconitate as a substrate but more slowly.
- Both this enzyme and EC 4.2.1.3 are required to complete the isomerization of (2S,3S)-methylcitrate to (2R,3S)-2-methylisocitrate.
